Hexa-acyl lipid A in lipopolysaccharide
KEGG compound C21193

Properties:
- Formula: C94H177N2O25P2R

Reactions:
- Palmitoylphosphatidylcholine + Hexa-acyl lipid A in lipopolysaccharide <=> 2-Acyl-sn-glycero-3-phosphocholine + Hepta-acyl lipid A in lipopolysaccharide (R11223, EC 2.3.1.251)

Classification:
- Lipids > SL  Saccharolipids > SL02 Acylaminosugar glycans

Comment:
- Generic compound in reaction hierarchy
- R = R core and O-antigen

Cross-references:
- PubChem: 315431316
